Pathway figure: Preparation and antioxidant activities of three phenyl-acylchitooligosaccharides
Paper: The preparation and antioxidant activities of three phenyl-acylchitooligosaccharides. Yao Liu, et al. Heliyon. 2022 Sep;8(9):e10624. PMC9508514, SF1

Caption: Synthesis pathway of phenyl-acylchitooligosaccharide.
